Complex: NRP2-VEGFC complex
Species: Homo sapiens
Database: CORUM
Description: VEGFC and VEGFD, both interact with NRP2, VEGF-C in a heparin-independent and VEGF-D in a heparin-dependent manner. This suggests a mechanism by which NRP2 functions in the development of the lymphatic vasculature. VEGFC colocalizes with NRP2 in endocytotic vesicles.
Functions: angiogenesis; lymphangiogenesis; receptor-mediated endocytosis; cell surface receptor protein tyrosine kinase signaling pathway; transport vesicle; vascular endothelial growth factor signaling pathway
Cell line: HDMVEC cells
Purification: affinity chromatography technology; imaging technique
Reference: PMID 16816121

Subunits (2):
- NRP2 (neuropilin 2): Neuropilin-2
- VEGFC (vascular endothelial growth factor C): Vascular endothelial growth factor C
